Curated chemical-gene interactions, Comparative Toxicogenomics Database
Organism: Rattus norvegicus

Interactions in context:
- the compound inhibits the reaction [Hydrocortisone results in increased expression of TAT mRNA] (PMID 26647222)

Compound: N-dichlorofluoromethylthio-N',N'-dimethyl-N-p-tolylsulfamide (MeSH C070021)
